tempol
Mus musculus, Comparative Toxicogenomics Database, MeSH C001803

Tempol results in decreased expression of mRNA:
- C1qa, C4b, Csprs, Ctss, Cxcl14, Lyz1, Pah, Skap2 (PMID 19555370)

Tempol affects the expression of protein:
- Bax, Bcl2, Sod2, Tgfb1 (PMID 24550650)

Tempol affects the phosphorylation of protein:
- Akt1, Foxo3 (PMID 24550650)

Tempol results in increased expression of protein:
- Ireb2, Tfrc (PMID 18073202)

Tempol results in decreased susceptibility to gene mutant form:
- Fancd2 (PMID 22628295)

Tempol results in increased expression of mRNA:
- Gpx4 (PMID 22221582)

Interactions in context:
- tempol inhibits the reaction [[AGT protein modified form co-treated with AGTR1A co-treated with AGTR1B] results in increased expression of SERPINE1 mRNA] (PMID 17620961)
- tempol inhibits the reaction [AGT protein modified form results in increased abundance of Superoxides] (PMID 22753205)
- tempol inhibits the reaction [AGT protein results in increased expression of EDN1 mRNA] (PMID 17391658)
- tempol inhibits the reaction [ATP7A mutant form inhibits the reaction [AGT protein results in increased susceptibility to Acetylcholine]] (PMID 18768397)
- tempol inhibits the reaction [ATP7A mutant form promotes the reaction [AGT protein results in increased abundance of Superoxides]] (PMID 18768397)
- tempol promotes the reaction [ATOX1 protein inhibits the reaction [AGT protein modified form results in decreased susceptibility to Acetylcholine]] (PMID 22753205)
- tempol inhibits the reaction [APOE gene mutant form results in decreased susceptibility to Arachidonic Acid] (PMID 20530721)
- tempol inhibits the reaction [7-ketocholesterol results in increased activity of CASP1 protein] (PMID 28633109)
- tempol inhibits the reaction [Cholesterol analog results in increased activity of CASP1 protein] (PMID 28633109)
- tempol inhibits the reaction [Superoxides affects the localization of CD38 protein] (PMID 23940720)
- tempol inhibits the reaction [lipopolysaccharide, E coli O55-B5 results in decreased expression of FTH1 protein] (PMID 38454815)
- [tempol co-treated with Tobacco Smoke Pollution] results in increased expression of GPX2 mRNA (PMID 32726580)
- tempol promotes the reaction [Tobacco Smoke Pollution results in increased expression of GPX2 protein] (PMID 32726580)
- [tempol co-treated with Tobacco Smoke Pollution] results in increased expression of HMOX1 mRNA (PMID 32726580)
- tempol inhibits the reaction [lipopolysaccharide, E coli O55-B5 results in increased expression of HMOX1 protein] (PMID 38454815)
- tempol inhibits the reaction [Tobacco Smoke Pollution results in decreased expression of IL10 mRNA] (PMID 32726580)
- tempol inhibits the reaction [Tobacco Smoke Pollution results in increased expression of IL17A mRNA] (PMID 32726580)
- tempol inhibits the reaction [Tobacco Smoke Pollution results in increased expression of IL1B mRNA] (PMID 32726580)
- tempol inhibits the reaction [Tobacco Smoke Pollution results in increased expression of IL6 mRNA] (PMID 32726580)
- tempol inhibits the reaction [Benzene results in decreased phosphorylation of IRS2 protein] (PMID 30346588)
- tempol inhibits the reaction [LEPR gene mutant form results in decreased susceptibility to Acetylcholine] (PMID 19478208)
- tempol inhibits the reaction [Glucose results in decreased expression of MIR322] (PMID 25516495)
- tempol inhibits the reaction [Tobacco Smoke Pollution results in increased expression of and results in increased activity of MPO protein] (PMID 32726580)
- tempol inhibits the reaction [lipopolysaccharide, E coli O55-B5 results in decreased expression of NFE2L2 protein] (PMID 38454815)
- tempol inhibits the reaction [Particulate Matter results in decreased expression of NFKBIA protein] (PMID 27128347)
- tempol inhibits the reaction [sodium arsenite results in increased expression of PECAM1 protein] (PMID 19033667)
- tempol inhibits the reaction [Benzene results in increased phosphorylation of RELA protein] (PMID 30346588)
- tempol inhibits the reaction [Hydrogen Peroxide results in increased expression of SERPINE1 mRNA] (PMID 17620961)
- tempol inhibits the reaction [lipopolysaccharide, E coli O55-B5 results in decreased expression of SLC7A11 protein] (PMID 38454815)
- tempol inhibits the reaction [Benzene results in increased expression of SOCS1 mRNA] (PMID 30346588)
- tempol affects the reaction [SOD2 protein affects the susceptibility to Acetylcholine] (PMID 20304815)
- tempol inhibits the reaction [Capsaicin results in decreased activity of SOD2 protein] (PMID 19129394)
- tempol inhibits the reaction [Capsaicin results in increased expression of SOD2 protein modified form] (PMID 19129394)
- tempol inhibits the reaction [Tobacco Smoke Pollution results in decreased expression of TGFB1 mRNA] (PMID 32726580)
- tempol inhibits the reaction [Lipopolysaccharides results in increased expression of TNF protein] (PMID 15795323)
- tempol inhibits the reaction [Tobacco Smoke Pollution results in increased expression of TNF mRNA] (PMID 32726580)
- tempol inhibits the reaction [Glucose results in increased expression of TRAF3 protein] (PMID 25516495)

Effects on cell and tissue processes:
- tempol inhibits the reaction [Particulate Matter inhibits the reaction [INS protein results in increased activation of protein kinase B activity]], in Aorta (PMID 27128347)
- tempol results in decreased angiotensin-mediated vasoconstriction involved in regulation of systemic arterial blood pressure, in Blood Vessels (PMID 22753205)
- tempol affects apoptotic process, in Kidney (PMID 24550650)
- GSTM1 affects the reaction [tempol results in decreased cell population proliferation], in Myocytes, Smooth Muscle, Cardiovascular System, Cells, Cultured (PMID 19822795)
- tempol results in decreased cell population proliferation, in Myocytes, Smooth Muscle, Cardiovascular System, Cells, Cultured (PMID 19822795)
- tempol inhibits the reaction [N-Formylmethionine Leucyl-Phenylalanine results in increased cellular respiration], in Neutrophils (PMID 29183754)
- tempol inhibits the reaction [[N-Formylmethionine Leucyl-Phenylalanine results in increased neutrophil activation] which results in increased cellular respiration], in Neutrophils (PMID 29183754)
- tempol inhibits the reaction [Tetradecanoylphorbol Acetate results in increased cellular respiration], in Neutrophils (PMID 29183754)
- tempol inhibits the reaction [[Tetradecanoylphorbol Acetate results in increased neutrophil activation] which results in increased cellular respiration], in Neutrophils (PMID 29183754)
- tempol inhibits the reaction [N-Formylmethionine Leucyl-Phenylalanine results in increased defense response to bacterium], in Neutrophils (PMID 29183754)
- tempol inhibits the reaction [[N-Formylmethionine Leucyl-Phenylalanine results in increased neutrophil activation] which results in increased defense response to bacterium], in Neutrophils (PMID 29183754)
- tempol inhibits the reaction [Tetradecanoylphorbol Acetate results in increased defense response to bacterium], in Neutrophils (PMID 29183754)
- tempol inhibits the reaction [[Tetradecanoylphorbol Acetate results in increased neutrophil activation] which results in increased defense response to bacterium], in Neutrophils (PMID 29183754)
- tempol inhibits the reaction [Benzene affects glucose homeostasis], in Plasma (PMID 30346588)
- [tempol affects glutathione metabolic process] which results in decreased abundance of Glutathione, in Heart (PMID 22221582)
- tempol inhibits the reaction [[lipopolysaccharide, E coli O55-B5 affects glutathione metabolic process] which results in decreased abundance of Glutathione], in Lung (PMID 38454815)
- tempol promotes the reaction [Tobacco Smoke Pollution results in increased glutathione peroxidase activity], in Lung (PMID 32726580)
- tempol affects hydrogen peroxide biosynthetic process, in Kidney (PMID 24550650)
- tempol inhibits the reaction [[lipopolysaccharide, E coli O55-B5 affects iron ion homeostasis] which results in increased abundance of Iron], in Lung (PMID 38454815)
- tempol inhibits the reaction [N-Formylmethionine Leucyl-Phenylalanine results in increased kinase activity], in Neutrophils (PMID 29183754)
- tempol inhibits the reaction [[N-Formylmethionine Leucyl-Phenylalanine results in increased neutrophil activation] which results in increased kinase activity], in Neutrophils (PMID 29183754)
- tempol inhibits the reaction [Tetradecanoylphorbol Acetate results in increased kinase activity], in Neutrophils (PMID 29183754)
- tempol inhibits the reaction [[Tetradecanoylphorbol Acetate results in increased neutrophil activation] which results in increased kinase activity], in Neutrophils (PMID 29183754)
- tempol inhibits the reaction [Tobacco Smoke Pollution results in increased leukocyte migration involved in inflammatory response], in Lung (PMID 32726580)
- tempol affects lipid catabolic process, in Kidney (PMID 24550650)
- tempol inhibits the reaction [[Tobacco Smoke Pollution affects lipid catabolic process] which results in increased abundance of Thiobarbituric Acid Reactive Substances], in Lung (PMID 32726580)
- tempol inhibits the reaction [[lipopolysaccharide, E coli O55-B5 results in increased lipid oxidation] which results in increased abundance of Malondialdehyde], in Lung (PMID 38454815)
- tempol inhibits the reaction [Tobacco Smoke Pollution results in increased lymphocyte migration], in Lung (PMID 32726580)
- tempol inhibits the reaction [Tobacco Smoke Pollution results in increased neutrophil migration], in Lung (PMID 32726580)
- tempol inhibits the reaction [[oxyhyponitrite results in increased abundance of nitroxyl] which results in increased positive regulation of necrotic cell death], in Thymocytes (PMID 11744336)
- tempol inhibits the reaction [Tetradecanoylphorbol Acetate results in increased protein disulfide isomerase activity], in Neutrophils (PMID 28532685)
- tempol inhibits the reaction [Tobacco Smoke Pollution results in increased protein oxidation], in Lung (PMID 32726580)
- tempol inhibits the reaction [[Tobacco Smoke Pollution affects reactive nitrogen species metabolic process] which results in increased abundance of 3-nitrotyrosine], in Lung (PMID 32726580)
- tempol inhibits the reaction [[APOE protein affects the susceptibility to Rotenone] which results in increased reactive oxygen species biosynthetic process], in Bone Marrow, Macrophages, Cells, Cultured (PMID 28728140)
- tempol inhibits the reaction [[APOE protein affects the susceptibility to sodium arsenite] which results in increased reactive oxygen species biosynthetic process], in Bone Marrow, Macrophages, Cells, Cultured (PMID 28728140)
- tempol inhibits the reaction [[APOE protein affects the susceptibility to Vehicle Emissions] which results in increased reactive oxygen species metabolic process], in Aorta (PMID 19150882)
- tempol inhibits the reaction [[lipopolysaccharide, E coli O55-B5 results in increased reactive oxygen species metabolic process] which results in increased abundance of Reactive Oxygen Species], in Lung (PMID 38454815)
- tempol affects the reaction [SIRT3 protein affects the reaction [[GYY 4137 results in increased abundance of Hydrogen Sulfide] inhibits the reaction [Paraquat inhibits the reaction [Acetylcholine results in increased vasodilation]]]], in Aorta (PMID 26422756)
- tempol inhibits the reaction [AGT protein modified form inhibits the reaction [Acetylcholine results in increased vasodilation]], in Mesenteric Arteries (PMID 22753205)
- tempol inhibits the reaction [ATP7A gene mutant form promotes the reaction [Streptozocin inhibits the reaction [Acetylcholine results in increased vasodilation]]], in Mesenteric Arteries (PMID 23884884)
- tempol inhibits the reaction [SOD3 gene mutant form promotes the reaction [Streptozocin inhibits the reaction [Acetylcholine results in increased vasodilation]]], in Mesenteric Arteries (PMID 23884884)
- tempol inhibits the reaction [Streptozocin inhibits the reaction [Acetylcholine results in increased vasodilation]], in Mesenteric Arteries (PMID 23884884)
- tempol inhibits the reaction [Tobacco Smoke Pollution results in decreased vasodilation], in Mesentery, Arterioles (PMID 28115642)
- tempol promotes the reaction [ATOX1 protein inhibits the reaction [AGT protein modified form inhibits the reaction [Acetylcholine results in increased vasodilation]]], in Mesenteric Arteries (PMID 22753205)
- tempol promotes the reaction [[GYY 4137 results in increased abundance of Hydrogen Sulfide] inhibits the reaction [Paraquat inhibits the reaction [Acetylcholine results in increased vasodilation]]], in Aorta (PMID 26422756)
